# RecA protein (recA, PA3617)

Organism: Pseudomonas aeruginosa PAO1
Location: Outer Membrane Vesicle
General function: DNA metabolic process, DNA repair
Specific function: DNA binding, ATP binding, single-stranded DNA binding

## Reactions
DNA-Segment-Placeholder => DNA-Segment-in-Reverse-Orientations

## Gene Ontology
Function: DNA binding; ATP binding; single-stranded DNA binding
Process: DNA metabolic process; DNA repair